Organism: Xenopus laevis
Source: UbiBrowser, known E3 ligase substrates

Substrates (1):
- mdm2.S (MDM2 proto-oncogene S homeolog): PMID 22199232

E3 family: RING
E3 ubiquitin ligase: mdm2 (MDM2 proto-oncogene S homeolog)
